Inhibition, NMDARs leads to Decreased, Calcium influx
Key event relationship 213, AOP-Wiki
Upstream event: Inhibition, NMDARs
Downstream event: Decreased, Calcium influx

Part of:
- Chronic binding of antagonist to N-methyl-D-aspartate receptors (NMDARs) during brain development leads to neurodegeneration with impairment in learning and memory in aging (AOP 12)
- Chronic binding of antagonist to N-methyl-D-aspartate receptors (NMDARs) during brain development induces impairment of learning and memory abilities (AOP 13)

Description:
The NMDA receptor is distinct in two ways: firstly, it is both ligand-gated and voltage-dependent and secondly, it requires co-activation by two ligands: glutamate and either D-serine or glycine.
NMDA receptor activation allows the influx of Ca2+ only when the receptor is occupied by L-glutamate or other agonists (and removal of Mg++ block) resulting in the postsynaptic membrane depolarization. In contrast, binding of antagonist to NMDA receptor decreases or eliminates Ca2+ influx and consequently dramatically decreases intracellular influx of Ca2+ levels (reviewed in Higley and Sabatini, 2012).

Biological plausibility:
The relationship between KE (NMDARs, Inhibition) and KE (Calcium influx, Decreased) is plausible as the function evaluation of NMDA receptors is commonly carried out by measurement of intracellular influx of Ca2+ upon NMDA receptor stimulation by agonist. Calcium imaging techniques have been extensively utilized to investigate the relationship between these two KEs. Almost 15% of the current through NMDA receptors is mediated by Ca2+ under physiological conditions (Higley and Sabatini, 2012).
It has been shown that less than five and, occasionally only a single NMDA receptor opens under physiological conditions, causing a total Ca2+ influx of about 6000 ions into a dendritic spine head reaching a concentration of ∼10 µM (Higley and Sabatini, 2012). However, the majority of the ions are rapidly eliminated by binding Ca2+ proteins, reaching ∼1 µM of free Ca2+ concentration (Higley and Sabatini, 2012).
In rat primary forebrain cultures, the intracellular Ca2+ increases after activation of the NMDA receptor and this increase is blocked when the cells are cultured under Ca2+ free conditions, demonstrating that the NMDA-evoked increase in intracellular Ca2+ derives from extracellular and not intracellular sources (Liu et al., 2013).
Neurons in brain slices from wild-type (GluRε2+/+) mice showed increase of intracellular Ca2+ in the presence of 100 μM NMDA that was completely inhibited after exposure to 100 mM APV. In contrast, the NMDA-mediated increase in Ca2+ was absent in brain slices from GluRε2−/− mice that do not possess any functional NMDA receptors in the developing neocortex (Okada et al., 2003).

Empirical evidence:
Include consideration of temporal concordance here
Pb2+: There are a few studies examining the effect of Pb2+ exposure on the changes in intracellular Ca2+. Incubation of rat synaptosomes with Pb2+ stimulates the activity of calmodulin reaching the higher effect at 30 µM, whereas higher concentrations of Pb2+ causes inhibition (Sandhir and Gill, 1994). Pb2+ exposure increases the activity of calmodulin by 45% in animal models. The IC50 values for inhibition of Ca2+ ATPase by Pb2+ has been found to be 13.34 and 16.69 µM in calmodulin-rich and calmodulin-depleted synaptic plasma membranes, respectively. Exposure of rats to Pb2+ has also inhibitory effect on Ca2+ ATPase activity, causing increase in intrasynaptosomal Ca2+ (Sandhir and Gill, 1994). In embryonic rat hippocampal neurons, exposure to 100 nM Pb2+ for periods from 1 hour to 2 days showes decrease of intracellular Ca2+ by a calmodulin-dependent mechanism (Ferguson et al., 2000).Calmodulin, as a calcium binding protein, has been strongly implicated in Pb toxicity. However, interactions between calcium and Pb on several binding sites suggest complex interactions (Kirberger, 2011).
There is evidence that Pb2+ exposure affects Ca2+ homeostasis causing alterations in the phosphorylation state of different kinases. For example, Pb2+ has been shown to interfere with MAPK signaling as it increases the phosphorylation of both ERK1/2 and p38(MAPK) (Cordova et al., 2004). However, the findings regarding calcium/calmodulin kinase II (CamKII) activity are not clear (Toscano and Guilarte, 2005). On one hand, Pb2+ has been found to cause reduction of CREB phosphorylation in the hippocampus of rats exposed during brain development (Toscano et al., 2003; Toscano et al., 2002). On the other hand, the levels of phosphorylation of CamKII have not been explored but only the mRNA expression levels have been studied in rat pups on PND 25 that received Pb2+ (180 and 375-ppm lead acetate in food for 30 days) and reached blood Pb2+ levels 5.8 to 10.3 μg/dl on PND 55 (Schneider et al., 2012). More specifically, CamKIIα gene expression has been found to be very sensitive to Pb2+ exposure in the frontal cortex but not in the hippocampus, whereas CamKIIβ gene expression in both brain structures remained unchanged (Schneider et al., 2012).
Acute Pb2+ (10μM) exposure impairs LTP (125.8% reduction of baseline) in CA1 region of hippocampus derived from Sprague-Dawley rats (15-18 PND) as it has been recorded by whole cell patch-clamp technique (Li et al., 2006). In the same study, through calcium imaging, it has been shown in the 10mM caffeine-perfused cultured hippocampal neurons that 10μM Pb2+ reduces intracellular Fluo-4 fluorescence ratio to 0.44 (Li et al., 2006).
Pb2+ chronically or acutely applied, significantly reduces LTP in CA1 region of hippocampus from Wistar or Sprague-Dawley rats (30 and 60 PND) (Carpenter et al., 2002). These animals were exposed to Pb2+ via the mother’s drinking water either through gestation and lactation (upto day 21) (perinatal), only by lactation through the mother’s drinking water and then in the pup’s drinking water (post) or from gestation (pre and post). The concentrations of Pb2+ used in the drinking water were 0.1 and 0.2%. In CA1, LTP has been reduced at both ages and Pb2+ concentrations or duration of exposure. In CA3, there have been no differences with time of exposure, but there was a dramatic difference in response as the age of animals increased. At 30 days LTP was significantly reduced, but at 60 days LTP was increased by about 30% (Carpenter et al., 2002). In the same brain structure and area (CA3) the effects of Pb2+ on LTP have been different in 30 PND and 60 PND rats after either acute perfusion of Pb2+ or from slices derived from rats after chronic developmental exposure to Pb2+, as inhibition of LTP has been recorded in 30 PND CA3, whereas potentiation has been measured in 60 PND CA3 with either exposure paradigm that have been attributed to possible involvement of protein kinase C (Hussain et al., 2000).
Stressor | Experimental Model | Tested concentrations | Exposure route | Exposure duration | Inhibition of NMDAR (KE up) (measurements, quantitative if available) | Reduced Ca 2+ influx (KE down) (measurements, quantitative if available) | References
Lead | CA1 pyramidal neurons derived from Sprague-Dawley rats (15-18 PND) | 5-20 µM | | 25 min | By bath application of 5µM lead for 15 min prior to and 10 min after the tetanus, the LTP was induced to 151.4±3.5% of baseline. In the presence of 10µM lead, the LTP was reduced significantly to 125.8±2.9% of baseline. The reduction of 20µM lead to LTP was not significant with that of 10µM. | In the 10mM caffeine-perfused cultured hippocampal neurons, 10µM lead reduced intracellular Fluo-4 fluorescence ratio to 0.44±0.08 | Li et al., 2006
Lead | CA1 region of hippocampus from Wistar or Sprague-Dawley rats (30 and 60 PND) | Two concentrations of lead were used in the drinking water 0.1 and 0.2%. | in utero and per os | Rats exposed to lead via the mother’s drinking water either through gestation and lactation (to day 21) (perinatal), only by lactation through the mother’s drinking water and then in the pup’s drinking water until use (post) or from gestation until use (pre and post). | In CA1, LTP is reduced at both ages, and there were no significant differences in the effects of the two lead concentrations or with the duration of exposure. In CA3 there were no differences with time of exposure, but there was a dramatic difference in response as a function of age. At 30 days LTP was significantly reduced, but at 60 days LTP was increased by about 30%. As in the chronic exposure studies, lead reduced LTP in CA1 at both ages but reduced LTP in CA3 in 30-day animals while potentiating LTP in 60-day animals. | | Carpenter et al., 2002

Uncertainties and inconsistencies:
The structural diversity of NMDA subunits can influence the functionality of the receptors and their permeability to Ca2+. For example, NR2B subunits show higher affinity for glutamate binding and higher Ca2+ permeability (reviewed in Higley and Sabatini, 2012). But NMDA receptor subunit composition is not the only parameter that influences Ca2+ entrance in the cytosol. Membrane potential due to pore blockade by extracellular Mg2+ and receptor phosphorylation are two additional regulator of Ca2+ influx through NMDA receptors (reviewed in Higley and Sabatini, 2012).
Entrance of Ca2+ into neuronal cell can also happen through KA and AMPA receptors but to a smaller extent compared to NMDA receptors (reviewed in Higley and Sabatini, 2012). However, recent findings suggest that AMPA receptors may also contribute to Ca2+ signalling during CNS development (reviewed in Cohen and Greenberg, 2008). Early in development cortical pyramidal neurons express calcium-permeable, GluR2 subunit–lacking AMPA receptors. During postnatal development these neurons undergo a switch in the subunit composition of AMPA receptors, expressing instead GluR2-containing, calcium-impermeable AMPA receptor suggesting that the main point entrance of Ca2+ at this developmental stage are NMDA receptors.
Furthermore, Ca2+ entry occurs through L- and H-type voltage-dependent Ca2+channels (L-VDCCs) (Perez-Reyes and Schneider, 1994; Berridge, 1998; Felix, 2005) that are encountered in neurons, suggesting that there are more possible entrance sites for Ca2+ to get into the cytosol rather than only through NMDA receptors.
Interestingly, Pb2+ has the ability to mimic or even compete with Ca2+ in the CNS (Flora et al., 2006). Indeed, Pb2+ is accumulated in the same mitochondrial compartment as Ca2+ and it has been linked to disruptions in intracellular calcium metabolism (Bressler and Goldstein, 1991). So, it can be that the reduced levels of Ca2+ after Pb2+ exposure may not be attributed to NMDA receptor inhibition but also to the ability of this heavy metal to compete with Ca2+. To make things more complicated, recent findings suggest that BDNF can also acutely elicit an increase in intracellular Ca2+ concentration, which is attributed not only to the influx of extracellular Ca2+ but also to Ca2+ mobilization from intracellular calcium stores (Numakawa et al., 2002; He et al., 2005). These findings derive from primary cultures of cortical neurons (E18 or 2-3 PND), where BDNF-evoked Ca2+ signals have not been altered neither by tetrodotoxin nor by a cocktail of glutamate receptor blockers (CNQX and APV), pointing out the importance of BDNF in Ca2+ homeostasis (Numakawa et al., 2002; He et al., 2005).

Quantitative understanding:
Is it known how much change in the first event is needed to impact the second? Are there known modulators of the response-response relationships? Are there models or extrapolation approaches that help describe those relationships?
No enough data is available to address the questions above.

Taxonomic applicability:
Besides the above studies described in rodents, intracellular Ca2+ regulation has been studied at the neuromuscular junction of larval Drosophila exposed to 0, 100 μM or 250 μM Pb2+ (He et al., 2009).

References:
Berridge MJ. (1998) Neuronal calcium signaling. Neuron 21: 13-26.
Bressler JP, Goldstein GW. (1991) Mechanisms of lead neurotoxicity. Biochem Pharmacol. 41: 479-484.
Carpenter DO, Hussain RJ, Berger DF, Lombardo JP, Park HY. (2002) Electrophysiologic and behavioral effects of perinatal and acute exposure of rats to lead and polychlorinated biphenyls. Environ Health Perspect. 110: 377-386.
Cohen S, Greenberg ME. (2008) Communication between the synapse and the nucleus in neuronal development, plasticity and disease. Annu Rev Cell Dev Biol. 24: 183-209.
Cordova FM, Rodrigues LS, Giocomelli MBO, Oliveira CS, Posser T, Dunkley PR, Leal RB. (2004) Lead stimulates ERK1/2 and p38MAPK phosphorylation in the hippocampus of immature rats. Brain Res. 998: 65-72.
Felix R. (2005) Molecular regulation of voltage-gated Ca2+ channels. J Recept Signal Transduct Res. 25: 57-71.
Ferguson C, Kern M, Audesirk G. (2000) Nanomolar concentrations of inorganic lead increase Ca2+ efflux and decrease intracellular free Ca2+ ion concentrations in cultured rat hippocampal neurons by a calmodulin-dependent mechanism. Neurotoxicology 21: 365-378.
Flora SJS, Flora G, Saxena G. (2006) Environmental occurrence, health effects and management of lead poisoning, in Lead: Chemistry, Analytical Aspects, Environmental Impacts and Health Effects (Cascas SB and Sordo J eds) Elsevier, Amsterdam, The Netherlands, pp 158-228.
He J, Gong H, Luo Q. (2005) BDNF acutely modulates synaptic transmission and calcium signalling in developing cortical neurons. Cell Physiol Biochem. 16: 69-76.
He T, Hirsch HV, Ruden DM, Lnenicka GA. (2009) Chronic lead exposure alters presynaptic calcium regulation and synaptic facilitation in Drosophila larvae. Neurotoxicology 30: 777-784.
Higley MJ, Sabatini BL. (2012) Calcium signalling in dendritic spines. Cold Spring Harb Perspect Biol 4: a005686.
Hussain RJ, Parsons PJ, Carpenter DO. (2000) Effects of lead on long-term potentiation in hippocampal CA3 vary with age. Brain Res Dev Brain Res. 121: 243-252.
Kirberger, M. (2011) Defining a Molecular Mechanism for Lead toxicity via Calcium-Binding Proteins. Chemistry Dissertation. Georgia State University. ScholarWorks@Georgia State University.
Li XM, Gu Y, She JQ, Zhu DM, Niu ZD, Wang M, Chen JT, Sun LG, Ruan DY. (2006) Lead inhibited N-methyl-D-aspartate receptor-independent long-term potentiation involved ryanodine-sensitive calcium stores in rat hippocampal area CA1. Neuroscience. 139: 463-473.
Liu F, Patterson TA, Sadovova N, Zhang X, Liu S, Zou X, Hanig JP, Paule MG, Slikker W Jr, Wang C. (2013) Ketamine-induced neuronal damage and altered N-methyl-D-aspartate receptor function in rat primary forebrain culture. Toxicol Sci. 131: 548-557.
Numakawa T, Yamagishi S, Adachi N, Matsumoto T, Yokomaku D, Yamada M, Hatanaka H (2002) Brain-derived neurotrophic factor-induced potentiation of Ca2+ oscillations in developing cortical neurons. J Biol Chem. 277: 6520-6529.
Okada H, Miyakawa N, Mori H, Mishina M, Miyamoto Y, Hisatsune T. (2003) NMDA receptors in cortical development are essential for the generation of coordinated increases in [Ca2+](i) in "neuronal domains". Cereb Cortex. 13 :749-757.
Perez-Reyes E, Schneider T. (1994) Calcium channels: Structure, function, and classification. Drug Dev Res. 33: 295–318.
Sandhir R, Gill KD. (1994) Alterations in calcium homeostasis on lead exposure in rat synaptosomes. Mol Cell Biochem. 131: 25-33.
Schneider JS, Mettil W, Anderson DW. (2012) Differential Effect of Postnatal Lead Exposure on Gene Expression in the Hippocampus and Frontal Cortex. J Mol Neurosci. 47: 76-88.
Sinner B, Friedrich O, Zink W, Martin E, Fink RH, et al. (2005) Ketamine stereoselectively inhibits spontaneous Ca2+-oscillations in cultured hippocampal neurons. Anesthesia and analgesia 100: 1660-1666.
Toscano CD, Guilarte TR. (2005) Lead neurotoxicity: From exposure to molecular effects. Brain Res Rev. 49: 529-555.
Toscano CD, Hashemzadeh-Gargari H, McGlothan JL, Guilarte TR. (2002) Developmental Pb2+ exposure alters NMDAR subtypes and reduces CREB phosphorylation in the rat brain. Dev Brain Res. 139: 217-226.
Toscano CD, McGlothan JL, Guilarte TR. (2003) Lead exposure alters cyclic-AMP response element binding protein phosphorylation and binding activity in the developing rat brain. Dev Brain Res. 145: 219-228.